Reaction: water (CHEBI:15377) + pectin (CHEBI:17309) => pectate (CHEBI:68837) + methanol (CHEBI:17790) + hydron (CHEBI:15378)

Mechanism proposal 1 (rating 3 of 3): Pectin methylesterases hydrolyse the ester bond of methylated galacturonid units - this produces a polymer and methanol. Asp 157 is the nucleophile for the attack on the carboxymethyl carbonyl carbon. A negatively-charged tetrahedral intermediate is then stabilised by the anion hole formed by Gln 113 and Gln 135. Asp 136 acts as a general acid catalyst in the first cleavage step where methanol is leaving. Then it acts as a general base catalyst in extracting a base from an incoming water molecule to active the water for nucleophilic attack in restoring the acyl-enzyme intermediate to the original state by cleavage of the covalent bond between Asp 157 and the substrate.
Step 1. Asp157 performs a nucleophilic attack on the carbonyl carbon this forms an oxyanion intermediate which can be stabilized by Gln113 and Gln135.
Step 2. The tetrahedral intermediate collapses with Asp136 acting as an acid promoting the elimination of methanol.
Step 3. Asp136 now acts as a base in order to activate a water molecule for nucleophilic attack on the carbonyl carbon forming a second oxyanion intermediate.
Step 4. Asp157 is then eliminated from the intermediate and the product is formed.
Chemical components: bimolecular nucleophilic addition, intermediate terminated, native state of enzyme regenerated, overall product formed, unimolecular elimination by the conjugate base, overall reactant used, intermediate formation, proton transfer
References: (PMID:11943159); (PMID:17717531)

Catalytic residues:
- Arg225 (Arg225 in PDB 1gq8 chain A, CATH 2.160.20.10): electrostatic stabiliser
- Gln113 (Gln113 in PDB 1gq8 chain A, CATH 2.160.20.10): electrostatic stabiliser
- Gln135 (Gln135 in PDB 1gq8 chain A, CATH 2.160.20.10): electrostatic stabiliser
- Asp136 (Asp136 in PDB 1gq8 chain A, CATH 2.160.20.10): increase nucleophilicity, proton acceptor, proton donor
- Asp157 (Asp157 in PDB 1gq8 chain A, CATH 2.160.20.10): covalently attached, nucleofuge, nucleophile

The enzyme is pectinesterase (EC 3.1.1.11), M-CSA entry 681. Reference protein:  (P83218) of Daucus carota (Wild carrot).
Pectin methylesterases catalyse pectin deesterification by converting methyl-D-galactopyranosol residues of pectin to carboxylates and methanol. These enzymes have a role in plant cell wall metabolism.
